mulberroside A
Mus musculus, Comparative Toxicogenomics Database, MeSH C420606

Interactions in context:
- mulberroside A inhibits the reaction [potassium oxonate results in increased expression of ABCG2 protein] (PMID 22865646)
- mulberroside A inhibits the reaction [potassium oxonate results in decreased expression of SLC22A1 protein] (PMID 22865646)
- mulberroside A inhibits the reaction [potassium oxonate results in increased expression of SLC22A12 protein] (PMID 22865646)
- mulberroside A inhibits the reaction [potassium oxonate results in decreased expression of SLC22A4 protein] (PMID 22865646)
- mulberroside A inhibits the reaction [potassium oxonate results in decreased expression of SLC22A5 protein] (PMID 22865646)
- mulberroside A inhibits the reaction [potassium oxonate results in decreased expression of SLC22A6 protein] (PMID 22865646)
- mulberroside A inhibits the reaction [potassium oxonate results in increased expression of SLC2A9 protein] (PMID 22865646)
- mulberroside A inhibits the reaction [potassium oxonate results in increased expression of and results in decreased secretion of UMOD protein] (PMID 22865646)

Effects on cell and tissue processes:
- mulberroside A inhibits the reaction [potassium oxonate results in decreased creatinine metabolic process], in Serum (PMID 22865646)
- mulberroside A inhibits the reaction [potassium oxonate results in decreased urate catabolic process], in Serum (PMID 22865646)
- mulberroside A inhibits the reaction [potassium oxonate results in decreased urate metabolic process], in Serum (PMID 22865646)
